Compound: Rindoside
KEGG compound C17919

Properties
- Formula: C35H42O21
- Exact mass: 798.2219
- Mol weight: 798.69

Cross-references
- PubChem: 96024142
- ChEBI: 81382
- NIKKAJI: J704.074A
